MNXR105766: Y+LAT2 Utilized transport

Reaction: L-asparagine [side 1] + L-valine [side 2] + Na(+) [side 1] = L-asparagine [side 2] + L-valine [side 1] + Na(+) [side 2]
Mass and charge balanced. Transport between compartments.
Compounds:
- L-asparagine (MNXM1107821; chebi:58048), C4H8N2O3, charge 0, SMILES NC(=O)C[C@H]([NH3+])C(=O)[O-]
- L-valine (MNXM199; chebi:57762), C5H11NO2, charge 0, SMILES CC(C)[C@H]([NH3+])C(=O)[O-]
- Na(+) (MNXM27; chebi:29101), Na, charge 1, SMILES [Na+]

The same reaction in each source database:
- BiGG r1848 (Y+LAT2 Utilized transport): L-Asparagine [cytosol] + Sodium [cytosol] + L-Valine [extracellular] = L-Valine [cytosol] + L-Asparagine [extracellular] + Sodium [extracellular]
- VMH r1848: Sodium [extracellular] + L-asparagine [extracellular] + L-valine [cytosol] => Sodium [cytosol] + L-asparagine [cytosol] + L-valine [extracellular]
